Regulated entity: GNAO1 (part 4 of 5)
Type: protein
Organism: Homo sapiens
Identifier: P09471
Protein name: Guanine nucleotide-binding protein G(o) subunit alpha

Curated causal relations that act on it:
- HTR1F (5-hydroxytryptamine receptor 1F) up-regulates the activity of GNAO1 by binding.
  Evidence (PMID 37742189; Homo sapiens, HEK-293A cell; Subtype(s): GoA; Source: Martemyanov; Cell line: HEK293T (Martemyanov); % of 1' G protein subtype (GproteinDb merged): 100%): Here, we quantitatively measure the enzymatic activity of GPCRs in living cells and reveal the G protein selectivity of 124 GPCRs with the exact rank order of their G protein preference. Using this information, we establish a classification of GPCRs by functional selectivity, discover the existence of a G12/13-coupled receptor, G15-coupled receptors, and a variety of subclasses for Gi/o-, Gq-, and Gs-coupled receptors, culminating in development of the predictive algorithm of G protein selectivity.
- HTR2A (5-hydroxytryptamine receptor 2A) up-regulates the activity of GNAO1 by binding.
  Evidence (PMID 37742189; Homo sapiens, HEK-293A cell; Subtype(s): GoA, GoB; Source: Bouvier, Martemyanov; Cell line: HEK293T (Bouvier, Martemyanov); % of 1' G protein subtype (GproteinDb merged): 66%): Here, we quantitatively measure the enzymatic activity of GPCRs in living cells and reveal the G protein selectivity of 124 GPCRs with the exact rank order of their G protein preference. Using this information, we establish a classification of GPCRs by functional selectivity, discover the existence of a G12/13-coupled receptor, G15-coupled receptors, and a variety of subclasses for Gi/o-, Gq-, and Gs-coupled receptors, culminating in development of the predictive algorithm of G protein selectivity.
  Evidence (PMID 35302493; Homo sapiens, HEK-293A cell; Subtype(s): GoA, GoB; Source: Bouvier, Martemyanov; Cell line: HEK293T (Bouvier, Martemyanov); % of 1' G protein subtype (GproteinDb merged): 66%): This study describes the development and validation of a genetically encoded ebBRET-based biosensor platform allowing live-cell mapping of GPCR-G protein coupling preferences covering 12 heterotrimeric G proteins. Profiling of 100 therapeutically relevant human GPCRs resulted in 1500 pathway-specific concentration-response curves and revealed a great diversity of coupling profiles ranging from exquisite selectivity to broad promiscuity.In our dataset, which is the first using unmodified GPCRs and Gα proteins (except for Gs), 29% of the receptors coupled to only one family, whereas others displayed more promiscuity by coupling to 2, 3, or 4 families (36%, 25%, and 10%, respectively).
- HTR2B (5-hydroxytryptamine receptor 2B) up-regulates the activity of GNAO1 by binding.
  Evidence (PMID 35302493; Homo sapiens, HEK-293A cell; Subtype(s): GoB; Source: Bouvier; Cell line: HEK293T (Bouvier); % of 1' G protein subtype (GproteinDb merged): 85%): This study describes the development and validation of a genetically encoded ebBRET-based biosensor platform allowing live-cell mapping of GPCR-G protein coupling preferences covering 12 heterotrimeric G proteins. Profiling of 100 therapeutically relevant human GPCRs resulted in 1500 pathway-specific concentration-response curves and revealed a great diversity of coupling profiles ranging from exquisite selectivity to broad promiscuity.In our dataset, which is the first using unmodified GPCRs and Gα proteins (except for Gs), 29% of the receptors coupled to only one family, whereas others displayed more promiscuity by coupling to 2, 3, or 4 families (36%, 25%, and 10%, respectively).
- HTR2C (5-hydroxytryptamine receptor 2C) up-regulates the activity of GNAO1 by binding.
  Evidence (PMID 37742189; Homo sapiens, HEK-293A cell; Subtype(s): GoA, GoB; Source: Bouvier, Martemyanov; Cell line: HEK293T (Bouvier, Martemyanov); % of 1' G protein subtype (GproteinDb merged): 84%): Here, we quantitatively measure the enzymatic activity of GPCRs in living cells and reveal the G protein selectivity of 124 GPCRs with the exact rank order of their G protein preference. Using this information, we establish a classification of GPCRs by functional selectivity, discover the existence of a G12/13-coupled receptor, G15-coupled receptors, and a variety of subclasses for Gi/o-, Gq-, and Gs-coupled receptors, culminating in development of the predictive algorithm of G protein selectivity.
  Evidence (PMID 35302493; Homo sapiens, HEK-293A cell; Subtype(s): GoA, GoB; Source: Bouvier, Martemyanov; Cell line: HEK293T (Bouvier, Martemyanov); % of 1' G protein subtype (GproteinDb merged): 84%): This study describes the development and validation of a genetically encoded ebBRET-based biosensor platform allowing live-cell mapping of GPCR-G protein coupling preferences covering 12 heterotrimeric G proteins. Profiling of 100 therapeutically relevant human GPCRs resulted in 1500 pathway-specific concentration-response curves and revealed a great diversity of coupling profiles ranging from exquisite selectivity to broad promiscuity.In our dataset, which is the first using unmodified GPCRs and Gα proteins (except for Gs), 29% of the receptors coupled to only one family, whereas others displayed more promiscuity by coupling to 2, 3, or 4 families (36%, 25%, and 10%, respectively).
  Evidence (PMID 31160049; Homo sapiens, HEK-293A cell; GPCR-Ga dataset): Here we systematically quantified ligand-induced interactions between 148 GPCRs and all 11 unique G alpha subunit C-termini. For each receptor, we probed chimeric G alpha subunit activation via a transforming growth factor-alpha (TGF alpha) shedding response in HEK293 cells lacking endogenous Gq/11- and G12/13- signaling.   We defined positive coupling if any member of the subfamily scored LogRAi ≥ -1 and negative coupling if all of the members scored LogRAi < -1 (Figure 3A-B). ROC analysis gives AUC = 0.78 (Figure S4A) when considering high-confidence known coupling data and suggested a threshold of LogRAi ≥ -1.0 for defining true couplings.   The score associated to this interaction has a LogRAi ≥ -1.0.
- HTR4 (5-hydroxytryptamine receptor 4) up-regulates the activity of GNAO1 by binding.
  Evidence (PMID 31160049; Homo sapiens, HEK-293A cell; GPCR-Ga dataset): Here we systematically quantified ligand-induced interactions between 148 GPCRs and all 11 unique G alpha subunit C-termini. For each receptor, we probed chimeric G alpha subunit activation via a transforming growth factor-alpha (TGF alpha) shedding response in HEK293 cells lacking endogenous Gq/11- and G12/13- signaling.   We defined positive coupling if any member of the subfamily scored LogRAi ≥ -1 and negative coupling if all of the members scored LogRAi < -1 (Figure 3A-B). ROC analysis gives AUC = 0.78 (Figure S4A) when considering high-confidence known coupling data and suggested a threshold of LogRAi ≥ -1.0 for defining true couplings.   The score associated to this interaction has a LogRAi ≥ -1.0.
  Evidence (PMID 37742189; Homo sapiens, HEK-293A cell; Subtype(s): GoA; Source: Martemyanov; Cell line: HEK293T (Martemyanov); % of 1' G protein subtype (GproteinDb merged): 4%): Here, we quantitatively measure the enzymatic activity of GPCRs in living cells and reveal the G protein selectivity of 124 GPCRs with the exact rank order of their G protein preference. Using this information, we establish a classification of GPCRs by functional selectivity, discover the existence of a G12/13-coupled receptor, G15-coupled receptors, and a variety of subclasses for Gi/o-, Gq-, and Gs-coupled receptors, culminating in development of the predictive algorithm of G protein selectivity.
- HTR5A (5-hydroxytryptamine receptor 5A) up-regulates the activity of GNAO1 by binding.
  Evidence (PMID 37742189; Homo sapiens, HEK-293A cell; Subtype(s): GoA; Source: Martemyanov; Cell line: HEK293T (Martemyanov); % of 1' G protein subtype (GproteinDb merged): 100%): Here, we quantitatively measure the enzymatic activity of GPCRs in living cells and reveal the G protein selectivity of 124 GPCRs with the exact rank order of their G protein preference. Using this information, we establish a classification of GPCRs by functional selectivity, discover the existence of a G12/13-coupled receptor, G15-coupled receptors, and a variety of subclasses for Gi/o-, Gq-, and Gs-coupled receptors, culminating in development of the predictive algorithm of G protein selectivity.
- HTR6 (5-hydroxytryptamine receptor 6) up-regulates the activity of GNAO1 by binding.
  Evidence (PMID 31160049; Homo sapiens, HEK-293A cell; GPCR-Ga dataset): Here we systematically quantified ligand-induced interactions between 148 GPCRs and all 11 unique G alpha subunit C-termini. For each receptor, we probed chimeric G alpha subunit activation via a transforming growth factor-alpha (TGF alpha) shedding response in HEK293 cells lacking endogenous Gq/11- and G12/13- signaling.   We defined positive coupling if any member of the subfamily scored LogRAi ≥ -1 and negative coupling if all of the members scored LogRAi < -1 (Figure 3A-B). ROC analysis gives AUC = 0.78 (Figure S4A) when considering high-confidence known coupling data and suggested a threshold of LogRAi ≥ -1.0 for defining true couplings.   The score associated to this interaction has a LogRAi ≥ -1.0.
- HTR7 (5-hydroxytryptamine receptor 7) up-regulates the activity of GNAO1 by binding.
  Evidence (PMID 31160049; Homo sapiens, HEK-293A cell; GPCR-Ga dataset): Here we systematically quantified ligand-induced interactions between 148 GPCRs and all 11 unique G alpha subunit C-termini. For each receptor, we probed chimeric G alpha subunit activation via a transforming growth factor-alpha (TGF alpha) shedding response in HEK293 cells lacking endogenous Gq/11- and G12/13- signaling.   We defined positive coupling if any member of the subfamily scored LogRAi ≥ -1 and negative coupling if all of the members scored LogRAi < -1 (Figure 3A-B). ROC analysis gives AUC = 0.78 (Figure S4A) when considering high-confidence known coupling data and suggested a threshold of LogRAi ≥ -1.0 for defining true couplings.   The score associated to this interaction has a LogRAi ≥ -1.0.
- LPAR (protein family: LPAR1, LPAR2, LPAR3) up-regulates the activity of GNAO1 by binding.
  Evidence (PMID 31160049; Homo sapiens, HEK-293A cell; GPCR-Ga dataset): Here we systematically quantified ligand-induced interactions between 148 GPCRs and all 11 unique G alpha subunit C-termini. For each receptor, we probed chimeric G alpha subunit activation via a transforming growth factor-alpha (TGF alpha) shedding response in HEK293 cells lacking endogenous Gq/11- and G12/13- signaling.   We defined positive coupling if any member of the subfamily scored LogRAi ≥ -1 and negative coupling if all of the members scored LogRAi < -1 (Figure 3A-B). ROC analysis gives AUC = 0.78 (Figure S4A) when considering high-confidence known coupling data and suggested a threshold of LogRAi ≥ -1.0 for defining true couplings.   The score associated to this interaction has a LogRAi ≥ -1.0.
- LPAR1 (Lysophosphatidic acid receptor 1) up-regulates the activity of GNAO1 by binding.
  Evidence (PMID 35302493; Homo sapiens, HEK-293A cell; Subtype(s): GoA; Source: Bouvier; Cell line: HEK293T (Bouvier); % of 1' G protein subtype (GproteinDb merged): 95%): This study describes the development and validation of a genetically encoded ebBRET-based biosensor platform allowing live-cell mapping of GPCR-G protein coupling preferences covering 12 heterotrimeric G proteins. Profiling of 100 therapeutically relevant human GPCRs resulted in 1500 pathway-specific concentration-response curves and revealed a great diversity of coupling profiles ranging from exquisite selectivity to broad promiscuity.In our dataset, which is the first using unmodified GPCRs and Gα proteins (except for Gs), 29% of the receptors coupled to only one family, whereas others displayed more promiscuity by coupling to 2, 3, or 4 families (36%, 25%, and 10%, respectively).
  Evidence (PMID 31160049; Homo sapiens, HEK-293A cell; GPCR-Ga dataset): Here we systematically quantified ligand-induced interactions between 148 GPCRs and all 11 unique G alpha subunit C-termini. For each receptor, we probed chimeric G alpha subunit activation via a transforming growth factor-alpha (TGF alpha) shedding response in HEK293 cells lacking endogenous Gq/11- and G12/13- signaling.   We defined positive coupling if any member of the subfamily scored LogRAi ≥ -1 and negative coupling if all of the members scored LogRAi < -1 (Figure 3A-B). ROC analysis gives AUC = 0.78 (Figure S4A) when considering high-confidence known coupling data and suggested a threshold of LogRAi ≥ -1.0 for defining true couplings.   The score associated to this interaction has a LogRAi ≥ -1.0.
- LPAR2 (Lysophosphatidic acid receptor 2) up-regulates the activity of GNAO1 by binding.
  Evidence (PMID 35302493; Homo sapiens, HEK-293A cell; Subtype(s): GoA, GoB; Source: Bouvier; Cell line: HEK293T (Bouvier); % of 1' G protein subtype (GproteinDb merged): 100%): This study describes the development and validation of a genetically encoded ebBRET-based biosensor platform allowing live-cell mapping of GPCR-G protein coupling preferences covering 12 heterotrimeric G proteins. Profiling of 100 therapeutically relevant human GPCRs resulted in 1500 pathway-specific concentration-response curves and revealed a great diversity of coupling profiles ranging from exquisite selectivity to broad promiscuity.In our dataset, which is the first using unmodified GPCRs and Gα proteins (except for Gs), 29% of the receptors coupled to only one family, whereas others displayed more promiscuity by coupling to 2, 3, or 4 families (36%, 25%, and 10%, respectively).
  Evidence (PMID 31160049; Homo sapiens, HEK-293A cell; GPCR-Ga dataset): Here we systematically quantified ligand-induced interactions between 148 GPCRs and all 11 unique G alpha subunit C-termini. For each receptor, we probed chimeric G alpha subunit activation via a transforming growth factor-alpha (TGF alpha) shedding response in HEK293 cells lacking endogenous Gq/11- and G12/13- signaling.   We defined positive coupling if any member of the subfamily scored LogRAi ≥ -1 and negative coupling if all of the members scored LogRAi < -1 (Figure 3A-B). ROC analysis gives AUC = 0.78 (Figure S4A) when considering high-confidence known coupling data and suggested a threshold of LogRAi ≥ -1.0 for defining true couplings.   The score associated to this interaction has a LogRAi ≥ -1.0.
- LPAR3 (Lysophosphatidic acid receptor 3) up-regulates the activity of GNAO1 by binding.
  Evidence (PMID 31160049; Homo sapiens, HEK-293A cell; GPCR-Ga dataset): Here we systematically quantified ligand-induced interactions between 148 GPCRs and all 11 unique G alpha subunit C-termini. For each receptor, we probed chimeric G alpha subunit activation via a transforming growth factor-alpha (TGF alpha) shedding response in HEK293 cells lacking endogenous Gq/11- and G12/13- signaling.   We defined positive coupling if any member of the subfamily scored LogRAi ≥ -1 and negative coupling if all of the members scored LogRAi < -1 (Figure 3A-B). ROC analysis gives AUC = 0.78 (Figure S4A) when considering high-confidence known coupling data and suggested a threshold of LogRAi ≥ -1.0 for defining true couplings.   The score associated to this interaction has a LogRAi ≥ -1.0.
- LPAR4 (Lysophosphatidic acid receptor 4) up-regulates the activity of GNAO1 by binding.
  Evidence (PMID 31160049; Homo sapiens, HEK-293A cell; GPCR-Ga dataset): Here we systematically quantified ligand-induced interactions between 148 GPCRs and all 11 unique G alpha subunit C-termini. For each receptor, we probed chimeric G alpha subunit activation via a transforming growth factor-alpha (TGF alpha) shedding response in HEK293 cells lacking endogenous Gq/11- and G12/13- signaling.   We defined positive coupling if any member of the subfamily scored LogRAi ≥ -1 and negative coupling if all of the members scored LogRAi < -1 (Figure 3A-B). ROC analysis gives AUC = 0.78 (Figure S4A) when considering high-confidence known coupling data and suggested a threshold of LogRAi ≥ -1.0 for defining true couplings.   The score associated to this interaction has a LogRAi ≥ -1.0.
- LPAR5 (Lysophosphatidic acid receptor 5) up-regulates the activity of GNAO1 by binding.
  Evidence (PMID 31160049; Homo sapiens, HEK-293A cell; GPCR-Ga dataset): Here we systematically quantified ligand-induced interactions between 148 GPCRs and all 11 unique G alpha subunit C-termini. For each receptor, we probed chimeric G alpha subunit activation via a transforming growth factor-alpha (TGF alpha) shedding response in HEK293 cells lacking endogenous Gq/11- and G12/13- signaling.   We defined positive coupling if any member of the subfamily scored LogRAi ≥ -1 and negative coupling if all of the members scored LogRAi < -1 (Figure 3A-B). ROC analysis gives AUC = 0.78 (Figure S4A) when considering high-confidence known coupling data and suggested a threshold of LogRAi ≥ -1.0 for defining true couplings.   The score associated to this interaction has a LogRAi ≥ -1.0.
- LPAR6 (Lysophosphatidic acid receptor 6) up-regulates the activity of GNAO1 by binding.
  Evidence (PMID 31160049; Homo sapiens, HEK-293A cell; GPCR-Ga dataset): Here we systematically quantified ligand-induced interactions between 148 GPCRs and all 11 unique G alpha subunit C-termini. For each receptor, we probed chimeric G alpha subunit activation via a transforming growth factor-alpha (TGF alpha) shedding response in HEK293 cells lacking endogenous Gq/11- and G12/13- signaling.   We defined positive coupling if any member of the subfamily scored LogRAi ≥ -1 and negative coupling if all of the members scored LogRAi < -1 (Figure 3A-B). ROC analysis gives AUC = 0.78 (Figure S4A) when considering high-confidence known coupling data and suggested a threshold of LogRAi ≥ -1.0 for defining true couplings.   The score associated to this interaction has a LogRAi ≥ -1.0.
- LTB4R (Leukotriene B4 receptor 1) up-regulates the activity of GNAO1 by binding.
  Evidence (PMID 35302493; Homo sapiens, HEK-293A cell; Subtype(s): GoA, GoB; Source: Bouvier; Cell line: HEK293T (Bouvier); % of 1' G protein subtype (GproteinDb merged): 100%): This study describes the development and validation of a genetically encoded ebBRET-based biosensor platform allowing live-cell mapping of GPCR-G protein coupling preferences covering 12 heterotrimeric G proteins. Profiling of 100 therapeutically relevant human GPCRs resulted in 1500 pathway-specific concentration-response curves and revealed a great diversity of coupling profiles ranging from exquisite selectivity to broad promiscuity.In our dataset, which is the first using unmodified GPCRs and Gα proteins (except for Gs), 29% of the receptors coupled to only one family, whereas others displayed more promiscuity by coupling to 2, 3, or 4 families (36%, 25%, and 10%, respectively).
  Evidence (PMID 31160049; Homo sapiens, HEK-293A cell; GPCR-Ga dataset): Here we systematically quantified ligand-induced interactions between 148 GPCRs and all 11 unique G alpha subunit C-termini. For each receptor, we probed chimeric G alpha subunit activation via a transforming growth factor-alpha (TGF alpha) shedding response in HEK293 cells lacking endogenous Gq/11- and G12/13- signaling.   We defined positive coupling if any member of the subfamily scored LogRAi ≥ -1 and negative coupling if all of the members scored LogRAi < -1 (Figure 3A-B). ROC analysis gives AUC = 0.78 (Figure S4A) when considering high-confidence known coupling data and suggested a threshold of LogRAi ≥ -1.0 for defining true couplings.   The score associated to this interaction has a LogRAi ≥ -1.0.
- LTB4R2 (Leukotriene B4 receptor 2) up-regulates the activity of GNAO1 by binding.
  Evidence (PMID 35302493; Homo sapiens, HEK-293A cell; Subtype(s): GoA, GoB; Source: Bouvier; Cell line: HEK293T (Bouvier); % of 1' G protein subtype (GproteinDb merged): 97%): This study describes the development and validation of a genetically encoded ebBRET-based biosensor platform allowing live-cell mapping of GPCR-G protein coupling preferences covering 12 heterotrimeric G proteins. Profiling of 100 therapeutically relevant human GPCRs resulted in 1500 pathway-specific concentration-response curves and revealed a great diversity of coupling profiles ranging from exquisite selectivity to broad promiscuity.In our dataset, which is the first using unmodified GPCRs and Gα proteins (except for Gs), 29% of the receptors coupled to only one family, whereas others displayed more promiscuity by coupling to 2, 3, or 4 families (36%, 25%, and 10%, respectively).
- MC3R (Melanocortin receptor 3) up-regulates the activity of GNAO1 by binding.
  Evidence (PMID 31160049; Homo sapiens, HEK-293A cell; GPCR-Ga dataset): Here we systematically quantified ligand-induced interactions between 148 GPCRs and all 11 unique G alpha subunit C-termini. For each receptor, we probed chimeric G alpha subunit activation via a transforming growth factor-alpha (TGF alpha) shedding response in HEK293 cells lacking endogenous Gq/11- and G12/13- signaling.   We defined positive coupling if any member of the subfamily scored LogRAi ≥ -1 and negative coupling if all of the members scored LogRAi < -1 (Figure 3A-B). ROC analysis gives AUC = 0.78 (Figure S4A) when considering high-confidence known coupling data and suggested a threshold of LogRAi ≥ -1.0 for defining true couplings.   The score associated to this interaction has a LogRAi ≥ -1.0.
  Evidence (PMID 35302493; Homo sapiens, HEK-293A cell; Subtype(s): GoB; Source: Bouvier; Cell line: HEK293T (Bouvier); % of 1' G protein subtype (GproteinDb merged): 67%): This study describes the development and validation of a genetically encoded ebBRET-based biosensor platform allowing live-cell mapping of GPCR-G protein coupling preferences covering 12 heterotrimeric G proteins. Profiling of 100 therapeutically relevant human GPCRs resulted in 1500 pathway-specific concentration-response curves and revealed a great diversity of coupling profiles ranging from exquisite selectivity to broad promiscuity.In our dataset, which is the first using unmodified GPCRs and Gα proteins (except for Gs), 29% of the receptors coupled to only one family, whereas others displayed more promiscuity by coupling to 2, 3, or 4 families (36%, 25%, and 10%, respectively).
- MC4R (Melanocortin receptor 4) up-regulates the activity of GNAO1 by binding.
  Evidence (PMID 37742189; Homo sapiens, HEK-293A cell; Subtype(s): GoA; Source: Martemyanov; Cell line: HEK293T (Martemyanov); % of 1' G protein subtype (GproteinDb merged): 22%): Here, we quantitatively measure the enzymatic activity of GPCRs in living cells and reveal the G protein selectivity of 124 GPCRs with the exact rank order of their G protein preference. Using this information, we establish a classification of GPCRs by functional selectivity, discover the existence of a G12/13-coupled receptor, G15-coupled receptors, and a variety of subclasses for Gi/o-, Gq-, and Gs-coupled receptors, culminating in development of the predictive algorithm of G protein selectivity.
- MCHR1 (Melanin-concentrating hormone receptor 1) up-regulates the activity of GNAO1 by binding.
  Evidence (PMID 31160049; Homo sapiens, HEK-293A cell; GPCR-Ga dataset): Here we systematically quantified ligand-induced interactions between 148 GPCRs and all 11 unique G alpha subunit C-termini. For each receptor, we probed chimeric G alpha subunit activation via a transforming growth factor-alpha (TGF alpha) shedding response in HEK293 cells lacking endogenous Gq/11- and G12/13- signaling.   We defined positive coupling if any member of the subfamily scored LogRAi ≥ -1 and negative coupling if all of the members scored LogRAi < -1 (Figure 3A-B). ROC analysis gives AUC = 0.78 (Figure S4A) when considering high-confidence known coupling data and suggested a threshold of LogRAi ≥ -1.0 for defining true couplings.   The score associated to this interaction has a LogRAi ≥ -1.0.
- MRGPRX1 (Mas-related G protein-coupled receptor member X1) up-regulates the activity of GNAO1 by binding.
  Evidence (PMID 31160049; Homo sapiens, HEK-293A cell; GPCR-Ga dataset): Here we systematically quantified ligand-induced interactions between 148 GPCRs and all 11 unique G alpha subunit C-termini. For each receptor, we probed chimeric G alpha subunit activation via a transforming growth factor-alpha (TGF alpha) shedding response in HEK293 cells lacking endogenous Gq/11- and G12/13- signaling.   We defined positive coupling if any member of the subfamily scored LogRAi ≥ -1 and negative coupling if all of the members scored LogRAi < -1 (Figure 3A-B). ROC analysis gives AUC = 0.78 (Figure S4A) when considering high-confidence known coupling data and suggested a threshold of LogRAi ≥ -1.0 for defining true couplings.   The score associated to this interaction has a LogRAi ≥ -1.0.
- MRGPRX2 (Mas-related G protein-coupled receptor member X2) up-regulates the activity of GNAO1 by binding.
  Evidence (PMID 31160049; Homo sapiens, HEK-293A cell; GPCR-Ga dataset): Here we systematically quantified ligand-induced interactions between 148 GPCRs and all 11 unique G alpha subunit C-termini. For each receptor, we probed chimeric G alpha subunit activation via a transforming growth factor-alpha (TGF alpha) shedding response in HEK293 cells lacking endogenous Gq/11- and G12/13- signaling.   We defined positive coupling if any member of the subfamily scored LogRAi ≥ -1 and negative coupling if all of the members scored LogRAi < -1 (Figure 3A-B). ROC analysis gives AUC = 0.78 (Figure S4A) when considering high-confidence known coupling data and suggested a threshold of LogRAi ≥ -1.0 for defining true couplings.   The score associated to this interaction has a LogRAi ≥ -1.0.
- MTNR1A (Melatonin receptor type 1A) up-regulates the activity of GNAO1 by binding.
  Evidence (PMID 31160049; Homo sapiens, HEK-293A cell; GPCR-Ga dataset): Here we systematically quantified ligand-induced interactions between 148 GPCRs and all 11 unique G alpha subunit C-termini. For each receptor, we probed chimeric G alpha subunit activation via a transforming growth factor-alpha (TGF alpha) shedding response in HEK293 cells lacking endogenous Gq/11- and G12/13- signaling.   We defined positive coupling if any member of the subfamily scored LogRAi ≥ -1 and negative coupling if all of the members scored LogRAi < -1 (Figure 3A-B). ROC analysis gives AUC = 0.78 (Figure S4A) when considering high-confidence known coupling data and suggested a threshold of LogRAi ≥ -1.0 for defining true couplings.   The score associated to this interaction has a LogRAi ≥ -1.0.
  Evidence (PMID 37742189; Homo sapiens, HEK-293A cell; Subtype(s): GoA, GoB; Source: Bouvier, Martemyanov; Cell line: HEK293T (Bouvier, Martemyanov); % of 1' G protein subtype (GproteinDb merged): 99%): Here, we quantitatively measure the enzymatic activity of GPCRs in living cells and reveal the G protein selectivity of 124 GPCRs with the exact rank order of their G protein preference. Using this information, we establish a classification of GPCRs by functional selectivity, discover the existence of a G12/13-coupled receptor, G15-coupled receptors, and a variety of subclasses for Gi/o-, Gq-, and Gs-coupled receptors, culminating in development of the predictive algorithm of G protein selectivity.
  Evidence (PMID 35302493; Homo sapiens, HEK-293A cell; Subtype(s): GoA, GoB; Source: Bouvier, Martemyanov; Cell line: HEK293T (Bouvier, Martemyanov); % of 1' G protein subtype (GproteinDb merged): 99%): This study describes the development and validation of a genetically encoded ebBRET-based biosensor platform allowing live-cell mapping of GPCR-G protein coupling preferences covering 12 heterotrimeric G proteins. Profiling of 100 therapeutically relevant human GPCRs resulted in 1500 pathway-specific concentration-response curves and revealed a great diversity of coupling profiles ranging from exquisite selectivity to broad promiscuity.In our dataset, which is the first using unmodified GPCRs and Gα proteins (except for Gs), 29% of the receptors coupled to only one family, whereas others displayed more promiscuity by coupling to 2, 3, or 4 families (36%, 25%, and 10%, respectively).
- MTNR1B (Melatonin receptor type 1B) up-regulates the activity of GNAO1 by binding.
  Evidence (PMID 37742189; Homo sapiens, HEK-293A cell; Subtype(s): GoA, GoB; Source: Bouvier, Martemyanov; Cell line: HEK293T (Bouvier, Martemyanov); % of 1' G protein subtype (GproteinDb merged): 97%): Here, we quantitatively measure the enzymatic activity of GPCRs in living cells and reveal the G protein selectivity of 124 GPCRs with the exact rank order of their G protein preference. Using this information, we establish a classification of GPCRs by functional selectivity, discover the existence of a G12/13-coupled receptor, G15-coupled receptors, and a variety of subclasses for Gi/o-, Gq-, and Gs-coupled receptors, culminating in development of the predictive algorithm of G protein selectivity.
  Evidence (PMID 35302493; Homo sapiens, HEK-293A cell; Subtype(s): GoA, GoB; Source: Bouvier, Martemyanov; Cell line: HEK293T (Bouvier, Martemyanov); % of 1' G protein subtype (GproteinDb merged): 97%): This study describes the development and validation of a genetically encoded ebBRET-based biosensor platform allowing live-cell mapping of GPCR-G protein coupling preferences covering 12 heterotrimeric G proteins. Profiling of 100 therapeutically relevant human GPCRs resulted in 1500 pathway-specific concentration-response curves and revealed a great diversity of coupling profiles ranging from exquisite selectivity to broad promiscuity.In our dataset, which is the first using unmodified GPCRs and Gα proteins (except for Gs), 29% of the receptors coupled to only one family, whereas others displayed more promiscuity by coupling to 2, 3, or 4 families (36%, 25%, and 10%, respectively).
  Evidence (PMID 31160049; Homo sapiens, HEK-293A cell; GPCR-Ga dataset): Here we systematically quantified ligand-induced interactions between 148 GPCRs and all 11 unique G alpha subunit C-termini. For each receptor, we probed chimeric G alpha subunit activation via a transforming growth factor-alpha (TGF alpha) shedding response in HEK293 cells lacking endogenous Gq/11- and G12/13- signaling.   We defined positive coupling if any member of the subfamily scored LogRAi ≥ -1 and negative coupling if all of the members scored LogRAi < -1 (Figure 3A-B). ROC analysis gives AUC = 0.78 (Figure S4A) when considering high-confidence known coupling data and suggested a threshold of LogRAi ≥ -1.0 for defining true couplings.   The score associated to this interaction has a LogRAi ≥ -1.0.
- NMBR (Neuromedin-B receptor) up-regulates the activity of GNAO1 by binding.
  Evidence (PMID 31160049; Homo sapiens; GPCR-Ga dataset): Here we systematically quantified ligand-induced interactions between 148 GPCRs and all 11 unique G alpha subunit C-termini. For each receptor, we probed chimeric G alpha subunit activation via a transforming growth factor-alpha (TGF alpha) shedding response in HEK293 cells lacking endogenous Gq/11- and G12/13- signaling.   We defined positive coupling if any member of the subfamily scored LogRAi ≥ -1 and negative coupling if all of the members scored LogRAi < -1 (Figure 3A-B). ROC analysis gives AUC = 0.78 (Figure S4A) when considering high-confidence known coupling data and suggested a threshold of LogRAi ≥ -1.0 for defining true couplings.   The score associated to this interaction has a LogRAi ≥ -1.0.
- NMUR2 (Neuromedin-U receptor 2) up-regulates the activity of GNAO1 by binding.
  Evidence (PMID 31160049; Homo sapiens, HEK-293A cell; GPCR-Ga dataset): Here we systematically quantified ligand-induced interactions between 148 GPCRs and all 11 unique G alpha subunit C-termini. For each receptor, we probed chimeric G alpha subunit activation via a transforming growth factor-alpha (TGF alpha) shedding response in HEK293 cells lacking endogenous Gq/11- and G12/13- signaling.   We defined positive coupling if any member of the subfamily scored LogRAi ≥ -1 and negative coupling if all of the members scored LogRAi < -1 (Figure 3A-B). ROC analysis gives AUC = 0.78 (Figure S4A) when considering high-confidence known coupling data and suggested a threshold of LogRAi ≥ -1.0 for defining true couplings.   The score associated to this interaction has a LogRAi ≥ -1.0.
- NPFFR1 (Neuropeptide FF receptor 1) up-regulates the activity of GNAO1 by binding.
  Evidence (PMID 37742189; Homo sapiens, HEK-293A cell; Subtype(s): GoA, GoB; Source: Bouvier, Martemyanov; Cell line: HEK293T (Bouvier, Martemyanov); % of 1' G protein subtype (GproteinDb merged): 94%): Here, we quantitatively measure the enzymatic activity of GPCRs in living cells and reveal the G protein selectivity of 124 GPCRs with the exact rank order of their G protein preference. Using this information, we establish a classification of GPCRs by functional selectivity, discover the existence of a G12/13-coupled receptor, G15-coupled receptors, and a variety of subclasses for Gi/o-, Gq-, and Gs-coupled receptors, culminating in development of the predictive algorithm of G protein selectivity.
  Evidence (PMID 31160049; Homo sapiens, HEK-293A cell; GPCR-Ga dataset): Here we systematically quantified ligand-induced interactions between 148 GPCRs and all 11 unique G alpha subunit C-termini. For each receptor, we probed chimeric G alpha subunit activation via a transforming growth factor-alpha (TGF alpha) shedding response in HEK293 cells lacking endogenous Gq/11- and G12/13- signaling.   We defined positive coupling if any member of the subfamily scored LogRAi ≥ -1 and negative coupling if all of the members scored LogRAi < -1 (Figure 3A-B). ROC analysis gives AUC = 0.78 (Figure S4A) when considering high-confidence known coupling data and suggested a threshold of LogRAi ≥ -1.0 for defining true couplings.   The score associated to this interaction has a LogRAi ≥ -1.0.
  Evidence (PMID 35302493; Homo sapiens, HEK-293A cell; Subtype(s): GoA, GoB; Source: Bouvier, Martemyanov; Cell line: HEK293T (Bouvier, Martemyanov); % of 1' G protein subtype (GproteinDb merged): 94%): This study describes the development and validation of a genetically encoded ebBRET-based biosensor platform allowing live-cell mapping of GPCR-G protein coupling preferences covering 12 heterotrimeric G proteins. Profiling of 100 therapeutically relevant human GPCRs resulted in 1500 pathway-specific concentration-response curves and revealed a great diversity of coupling profiles ranging from exquisite selectivity to broad promiscuity.In our dataset, which is the first using unmodified GPCRs and Gα proteins (except for Gs), 29% of the receptors coupled to only one family, whereas others displayed more promiscuity by coupling to 2, 3, or 4 families (36%, 25%, and 10%, respectively).
- NPFFR2 (Neuropeptide FF receptor 2) up-regulates the activity of GNAO1 by binding.
  Evidence (PMID 35302493; Homo sapiens, HEK-293A cell; Subtype(s): GoA, GoB; Source: Bouvier; Cell line: HEK293T (Bouvier); % of 1' G protein subtype (GproteinDb merged): 97%): This study describes the development and validation of a genetically encoded ebBRET-based biosensor platform allowing live-cell mapping of GPCR-G protein coupling preferences covering 12 heterotrimeric G proteins. Profiling of 100 therapeutically relevant human GPCRs resulted in 1500 pathway-specific concentration-response curves and revealed a great diversity of coupling profiles ranging from exquisite selectivity to broad promiscuity.In our dataset, which is the first using unmodified GPCRs and Gα proteins (except for Gs), 29% of the receptors coupled to only one family, whereas others displayed more promiscuity by coupling to 2, 3, or 4 families (36%, 25%, and 10%, respectively).
  Evidence (PMID 31160049; Homo sapiens, HEK-293A cell; GPCR-Ga dataset): Here we systematically quantified ligand-induced interactions between 148 GPCRs and all 11 unique G alpha subunit C-termini. For each receptor, we probed chimeric G alpha subunit activation via a transforming growth factor-alpha (TGF alpha) shedding response in HEK293 cells lacking endogenous Gq/11- and G12/13- signaling.   We defined positive coupling if any member of the subfamily scored LogRAi ≥ -1 and negative coupling if all of the members scored LogRAi < -1 (Figure 3A-B). ROC analysis gives AUC = 0.78 (Figure S4A) when considering high-confidence known coupling data and suggested a threshold of LogRAi ≥ -1.0 for defining true couplings.   The score associated to this interaction has a LogRAi ≥ -1.0.
- NPY1R (Neuropeptide Y receptor type 1) up-regulates the activity of GNAO1 by binding.
  Evidence (PMID 37742189; Homo sapiens, HEK-293A cell; Subtype(s): GoA, GoB; Source: Bouvier, Martemyanov; Cell line: HEK293T (Bouvier, Martemyanov); % of 1' G protein subtype (GproteinDb merged): 96%): Here, we quantitatively measure the enzymatic activity of GPCRs in living cells and reveal the G protein selectivity of 124 GPCRs with the exact rank order of their G protein preference. Using this information, we establish a classification of GPCRs by functional selectivity, discover the existence of a G12/13-coupled receptor, G15-coupled receptors, and a variety of subclasses for Gi/o-, Gq-, and Gs-coupled receptors, culminating in development of the predictive algorithm of G protein selectivity.
  Evidence (PMID 35302493; Homo sapiens, HEK-293A cell; Subtype(s): GoA, GoB; Source: Bouvier, Martemyanov; Cell line: HEK293T (Bouvier, Martemyanov); % of 1' G protein subtype (GproteinDb merged): 96%): This study describes the development and validation of a genetically encoded ebBRET-based biosensor platform allowing live-cell mapping of GPCR-G protein coupling preferences covering 12 heterotrimeric G proteins. Profiling of 100 therapeutically relevant human GPCRs resulted in 1500 pathway-specific concentration-response curves and revealed a great diversity of coupling profiles ranging from exquisite selectivity to broad promiscuity.In our dataset, which is the first using unmodified GPCRs and Gα proteins (except for Gs), 29% of the receptors coupled to only one family, whereas others displayed more promiscuity by coupling to 2, 3, or 4 families (36%, 25%, and 10%, respectively).
- NPY2R (Neuropeptide Y receptor type 2) up-regulates the activity of GNAO1 by binding.
  Evidence (PMID 37742189; Homo sapiens, HEK-293A cell; Subtype(s): GoA; Source: Martemyanov; Cell line: HEK293T (Martemyanov); % of 1' G protein subtype (GproteinDb merged): 100%): Here, we quantitatively measure the enzymatic activity of GPCRs in living cells and reveal the G protein selectivity of 124 GPCRs with the exact rank order of their G protein preference. Using this information, we establish a classification of GPCRs by functional selectivity, discover the existence of a G12/13-coupled receptor, G15-coupled receptors, and a variety of subclasses for Gi/o-, Gq-, and Gs-coupled receptors, culminating in development of the predictive algorithm of G protein selectivity.
- NPY4R (Neuropeptide Y receptor type 4) up-regulates the activity of GNAO1 by binding.
  Evidence (PMID 37742189; Homo sapiens, HEK-293A cell; Subtype(s): GoA; Source: Martemyanov; Cell line: HEK293T (Martemyanov); % of 1' G protein subtype (GproteinDb merged): 100%): Here, we quantitatively measure the enzymatic activity of GPCRs in living cells and reveal the G protein selectivity of 124 GPCRs with the exact rank order of their G protein preference. Using this information, we establish a classification of GPCRs by functional selectivity, discover the existence of a G12/13-coupled receptor, G15-coupled receptors, and a variety of subclasses for Gi/o-, Gq-, and Gs-coupled receptors, culminating in development of the predictive algorithm of G protein selectivity.
- NPY5R (Neuropeptide Y receptor type 5) up-regulates the activity of GNAO1 by binding.
  Evidence (PMID 35302493; Homo sapiens, HEK-293A cell; Subtype(s): GoA, GoB; Source: Bouvier, Martemyanov; Cell line: HEK293T (Bouvier, Martemyanov); % of 1' G protein subtype (GproteinDb merged): 100%): This study describes the development and validation of a genetically encoded ebBRET-based biosensor platform allowing live-cell mapping of GPCR-G protein coupling preferences covering 12 heterotrimeric G proteins. Profiling of 100 therapeutically relevant human GPCRs resulted in 1500 pathway-specific concentration-response curves and revealed a great diversity of coupling profiles ranging from exquisite selectivity to broad promiscuity.In our dataset, which is the first using unmodified GPCRs and Gα proteins (except for Gs), 29% of the receptors coupled to only one family, whereas others displayed more promiscuity by coupling to 2, 3, or 4 families (36%, 25%, and 10%, respectively).
  Evidence (PMID 37742189; Homo sapiens, HEK-293A cell; Subtype(s): GoA, GoB; Source: Bouvier, Martemyanov; Cell line: HEK293T (Bouvier, Martemyanov); % of 1' G protein subtype (GproteinDb merged): 100%): Here, we quantitatively measure the enzymatic activity of GPCRs in living cells and reveal the G protein selectivity of 124 GPCRs with the exact rank order of their G protein preference. Using this information, we establish a classification of GPCRs by functional selectivity, discover the existence of a G12/13-coupled receptor, G15-coupled receptors, and a variety of subclasses for Gi/o-, Gq-, and Gs-coupled receptors, culminating in development of the predictive algorithm of G protein selectivity.
- NTSR1 (Neurotensin receptor type 1) up-regulates the activity of GNAO1 by binding.
  Evidence (PMID 37742189; Homo sapiens, HEK-293A cell; Subtype(s): GoA, GoB; Source: Martemyanov, Roth; Cell line: HEK293T (Martemyanov, Roth); % of 1' G protein subtype (GproteinDb merged): 95%): Here, we quantitatively measure the enzymatic activity of GPCRs in living cells and reveal the G protein selectivity of 124 GPCRs with the exact rank order of their G protein preference. Using this information, we establish a classification of GPCRs by functional selectivity, discover the existence of a G12/13-coupled receptor, G15-coupled receptors, and a variety of subclasses for Gi/o-, Gq-, and Gs-coupled receptors, culminating in development of the predictive algorithm of G protein selectivity.
  Evidence (PMID 28341345; Cricetulus longicaudatus, CHO-K1 cell): Altogether, these results reveal for the first time the ability of hNTS1 to directly activate the Gαq-, Gαi1-, GαoA-, and Gα13-mediated signaling pathways
- OPRD1 (Delta-type opioid receptor) up-regulates the activity of GNAO1 by binding.
  Evidence (PMID 35302493; Homo sapiens, HEK-293A cell; Subtype(s): GoA, GoB; Source: Bouvier, Martemyanov; Cell line: HEK293T (Bouvier, Martemyanov); % of 1' G protein subtype (GproteinDb merged): 99%): This study describes the development and validation of a genetically encoded ebBRET-based biosensor platform allowing live-cell mapping of GPCR-G protein coupling preferences covering 12 heterotrimeric G proteins. Profiling of 100 therapeutically relevant human GPCRs resulted in 1500 pathway-specific concentration-response curves and revealed a great diversity of coupling profiles ranging from exquisite selectivity to broad promiscuity.In our dataset, which is the first using unmodified GPCRs and Gα proteins (except for Gs), 29% of the receptors coupled to only one family, whereas others displayed more promiscuity by coupling to 2, 3, or 4 families (36%, 25%, and 10%, respectively).
  Evidence (PMID 37742189; Homo sapiens, HEK-293A cell; Subtype(s): GoA, GoB; Source: Bouvier, Martemyanov; Cell line: HEK293T (Bouvier, Martemyanov); % of 1' G protein subtype (GproteinDb merged): 99%): Here, we quantitatively measure the enzymatic activity of GPCRs in living cells and reveal the G protein selectivity of 124 GPCRs with the exact rank order of their G protein preference. Using this information, we establish a classification of GPCRs by functional selectivity, discover the existence of a G12/13-coupled receptor, G15-coupled receptors, and a variety of subclasses for Gi/o-, Gq-, and Gs-coupled receptors, culminating in development of the predictive algorithm of G protein selectivity.
- OPRK1 (Kappa-type opioid receptor) up-regulates the activity of GNAO1 by binding.
  Evidence (PMID 31160049; Homo sapiens, HEK-293A cell; GPCR-Ga dataset): Here we systematically quantified ligand-induced interactions between 148 GPCRs and all 11 unique G alpha subunit C-termini. For each receptor, we probed chimeric G alpha subunit activation via a transforming growth factor-alpha (TGF alpha) shedding response in HEK293 cells lacking endogenous Gq/11- and G12/13- signaling.   We defined positive coupling if any member of the subfamily scored LogRAi ≥ -1 and negative coupling if all of the members scored LogRAi < -1 (Figure 3A-B). ROC analysis gives AUC = 0.78 (Figure S4A) when considering high-confidence known coupling data and suggested a threshold of LogRAi ≥ -1.0 for defining true couplings.   The score associated to this interaction has a LogRAi ≥ -1.0.
  Evidence (PMID 37742189; Homo sapiens, HEK-293A cell; Subtype(s): GoA, GoB; Source: Bouvier, Martemyanov; Cell line: HEK293T (Bouvier, Martemyanov); % of 1' G protein subtype (GproteinDb merged): 100%): Here, we quantitatively measure the enzymatic activity of GPCRs in living cells and reveal the G protein selectivity of 124 GPCRs with the exact rank order of their G protein preference. Using this information, we establish a classification of GPCRs by functional selectivity, discover the existence of a G12/13-coupled receptor, G15-coupled receptors, and a variety of subclasses for Gi/o-, Gq-, and Gs-coupled receptors, culminating in development of the predictive algorithm of G protein selectivity.
  Evidence (PMID 35302493; Homo sapiens, HEK-293A cell; Subtype(s): GoA, GoB; Source: Bouvier, Martemyanov; Cell line: HEK293T (Bouvier, Martemyanov); % of 1' G protein subtype (GproteinDb merged): 100%): This study describes the development and validation of a genetically encoded ebBRET-based biosensor platform allowing live-cell mapping of GPCR-G protein coupling preferences covering 12 heterotrimeric G proteins. Profiling of 100 therapeutically relevant human GPCRs resulted in 1500 pathway-specific concentration-response curves and revealed a great diversity of coupling profiles ranging from exquisite selectivity to broad promiscuity.In our dataset, which is the first using unmodified GPCRs and Gα proteins (except for Gs), 29% of the receptors coupled to only one family, whereas others displayed more promiscuity by coupling to 2, 3, or 4 families (36%, 25%, and 10%, respectively).